# Bursehernin
KEGG compound C21183
Also called: (-)-Bursehernin; (3R,4R)-4-(2H-1,3-Benzodioxol-5-ylmethyl)-3-[(3,4-dimethoxyphenyl)methyl]oxolan-2-one

Properties:
  Formula: C21H22O6
  Exact mass: 370.1416
  Mol weight: 370.39

Reactions:
  Bursehernin + [Reduced NADPH---hemoprotein reductase] + Oxygen <=> (-)-5'-Demethylyatein + [Oxidized NADPH---hemoprotein reductase] + H2O (R11211, EC 1.14.14.131, 1.14.13.213)
  S-Adenosyl-L-methionine + Pluviatolide <=> S-Adenosyl-L-homocysteine + Bursehernin (R11230, EC 2.1.1.323)

Pathways:
  Biosynthesis of various plant secondary metabolites (map00999)
  Metabolic pathways (map01100)
  Biosynthesis of secondary metabolites (map01110)

Modules:
  Podophyllotoxin biosynthesis, coniferyl alcohol => podophyllotoxin (M00902)

Cross-references:
  CAS: 40456-51-7
  PubChem: 315431306
